Insulin-like growth factor-1 signaling with regard to Helicobacter pylori associated glucose dysregulation
Potential effect of chronic Helicobacter pylori infection on glucose metabolism of Mongolian gerbils. Zhen Yang, et al. World J Gastroenterol. 2015 Nov 28;21(44):12593-12604. PMC4658613, Figure 6

Insulin-like growth factor-1 signaling with regard to Helicobacter pylori associated glucose dysregulation. Insulin-like growth factor-1 (IGF-1), upon binding to its receptor IGF-1R, activates the intrinsic tyrosine kinase activity. IGF-1R then phosphorylates substrate proteins, including members of the IRS family such as IRS1 and Shc on selective tyrosine residues. Downstream to the receptors are two major pathways: the phosphatidylinositol-3 kinase (PI3K)/Akt pathway and MAPK pathway. IGF-1 acts via the MAPK pathway to mediate growth responses. The PI3K pathway is thought to have predominantly metabolic effects. We supposed that this pathway might play a part in Helicobacter pylori (H. pylori) associated abnormal glucose metabolism and the upregulation of HbA1c. SHC: Spontaneous human combustion.

Possible Homo sapiens genes, matched automatically to the figure's text: IGF1, IRS1, IGF1R
